5'-Phospho-ribosyl-5-amino-imidazole-4-carboxylic acid = 5'-Phospho-ribosyl-5-amino-imidazole + CO2 ( Purine nucleotides and Nucleosides metabolism )
Source: INOH, through Pathway Commons. Organism: Homo sapiens.
Pathway Commons derived these pairs by rule from the database's reactions. Any PMIDs belong to those reactions, and may not test the pair. Where INOH names a whole class, such as kinases, every member is listed, tested or not.

Network:
Each of 5-amino-1-(5-phospho-beta-D-ribosyl)imidazole, 5-amino-1-(5-phospho-D-ribosyl)imidazole-4-carboxylic acid is consumed under control of PAICS.
5-amino-1-(5-phospho-beta-D-ribosyl)imidazole is used to produce 5-amino-1-(5-phospho-D-ribosyl)imidazole-4-carboxylic acid.
5-amino-1-(5-phospho-D-ribosyl)imidazole-4-carboxylic acid is used to produce 5-amino-1-(5-phospho-beta-D-ribosyl)imidazole.
PAICS controls production of 5-amino-1-(5-phospho-D-ribosyl)imidazole-4-carboxylic acid, 5-amino-1-(5-phospho-beta-D-ribosyl)imidazole.
5-amino-1-(5-phospho-beta-D-ribosyl)imidazole reacts with carbon dioxide.

Genes (1): PAICS
Small molecules (3): 5-amino-1-(5-phospho-D-ribosyl)imidazole-4-carboxylic acid; 5-amino-1-(5-phospho-beta-D-ribosyl)imidazole; carbon dioxide